Gluconeogenesis in Janthinobacterium sp. (strain Marseille) (Minibacterium massiliensis)

Class: Carbohydrate biosynthesis

Member: Fructose-1,6-bisphosphatase class 1, gene fbp (mma_0554), UniProt A6SVE7, EC 3.1.3.11
  beta-D-fructose 1,6-bisphosphate + H2O = beta-D-fructose 6-phosphate + phosphate [RHEA:11064]
  Cofactors: Mg(2+)
  Location: Cytoplasm
  Evidence for the pathway: by sequence model
Member: Triosephosphate isomerase, gene tpiA (mma_1460), UniProt A6SY03, EC 5.3.1.1
  D-glyceraldehyde 3-phosphate = dihydroxyacetone phosphate [RHEA:18585]
  Location: Cytoplasm
  Function: Involved in the gluconeogenesis. Catalyzes stereospecifically the conversion of dihydroxyacetone phosphate (DHAP) to D-glyceraldehyde-3-phosphate (G3P).
  Evidence for the pathway: by sequence model
